thiamine phosphate synthase (Thiamine-phosphate pyrophosphorylase, thiE, UniProt P30137)

Organism: Escherichia coli K-12
EC: 2.5.1.3

Function:
Involved in catalytic activity. Condenses 4-methyl-5-(beta-hydroxyethyl)thiazole monophosphate (THZ-P) and 2-methyl-4-amino-5-hydroxymethyl pyrimidine pyrophosphate (HMP-PP) to form thiamine monophosphate (TMP).

Reactions catalysed:
4-amino-2-methyl-5-diphosphomethylpyrimidine + 2-((2R,5Z)-2-Carboxy-4-methylthiazol-5(2H)-ylidene)ethyl phosphate + 2 Hydrogen Ion => Thiamine monophosphate + Carbon dioxide + diphosphate